3-Sulfanylpropanoate
KEGG compound C22312
Also called: 3-Mercaptopropionate; 3-Mercaptopropanoic acid

[Properties]
- Formula: C3H6O2S
- Exact mass: 106.0089
- Mol weight: 106.15

[Reactions]
- 3-Sulfanylpropanoate + Oxygen <=> 3-Sulfinopropanoate (R12662, EC 1.13.11.91)

[Cross-references]
- PubChem: 497619672
- PDB-CCD: MPT[PDBj]
